a 1-acyl-sn-glycero-3-phospho-L-serine (cpd40169) in ModelSEED biochemistry

formula C7H12NO9PR, charge -1; SMILES *C(=O)OC[C@@H](O)COP(=O)([O-])OC[C@H]([NH3+])C(=O)[O-]

Synonyms: 1-acyl-sn-glycero-3-phosphoserine anion; L-2-lysophosphatidylserine; a 1-acyl-2-lysophosphatidyl-L-serine; a 2-lysophosphatidylserine

MetaCyc 1-Acyl-2-Lysophosaphatidylserines; ChEBI 64379

Formed in:
- H2O + L-1-PHOSPHATIDYL-SERINE <=> Carboxylic acid + a 1-acyl-sn-glycero-3-phospho-L-serine (rxn51958)
- H2O + L-1-PHOSPHATIDYL-SERINE <=> Fatty-Acids + a 1-acyl-sn-glycero-3-phospho-L-serine (rxn59851)
Consumed in:
- H2O + a 1-acyl-sn-glycero-3-phospho-L-serine <=> Carboxylic acid + Glycerophosphoserine (rxn50124)
- an acyl-CoA + a 1-acyl-sn-glycero-3-phospho-L-serine <=> CoA + L-1-PHOSPHATIDYL-SERINE (rxn50151)
- Linoleoyl-CoA + a 1-acyl-sn-glycero-3-phospho-L-serine <=> CoA + 1-acyl-2-(9Z,12Z-octadecadienoyl)-sn-glycero-3-phospho-L-serine (rxn50677)
- Arachidonyl-CoA + a 1-acyl-sn-glycero-3-phospho-L-serine <=> CoA + 1-acyl-2-(5Z,8Z,11Z,14Z-eicosatetraenoyl)-sn-glycero-3-phospho-L-serine (rxn50678)
- Oleoyl-CoA + a 1-acyl-sn-glycero-3-phospho-L-serine <=> CoA + 1-acyl-2-(9Z-octadecenoyl)-sn-glycero-3-phospho-L-serine (rxn50714)
- 16:1-delta9-CoA + a 1-acyl-sn-glycero-3-phospho-L-serine <=> CoA + 1-acyl-2-(9Z)-hexadecenoyl-sn-glycero-3-phosphoserine (rxn50715)
- H2O + a 1-acyl-sn-glycero-3-phospho-L-serine <=> L-Serine + H+ + 1-Acyl-sn-glycerol 3-phosphate (rxn50922)
- H2O + a 1-acyl-sn-glycero-3-phospho-L-serine <=> Glycerophosphoserine + Fatty-Acids (rxn60622)